Reaction: Glu-tRNA(Gln):L-glutamine amido-ligase (ADP-forming)
KEGG reaction R03905

## Equation
Glutaminyl-tRNA + L-Glutamate + Orthophosphate + ADP <=> L-Glutamyl-tRNA(Gln) + L-Glutamine + ATP + H2O

## Compounds
- H2O (C00001, H2O)
- ATP (C00002, C10H16N5O13P3)
- ADP (C00008, C10H15N5O10P2)
- Orthophosphate (C00009, H3PO4)
- L-Glutamate (C00025, C5H9NO4)
- L-Glutamine (C00064, C5H10N2O3)
- Glutaminyl-tRNA (C02282, C20H29N7O12PR(C5H8O6PR)n)
- L-Glutamyl-tRNA(Gln) (C06112, C20H28N6O13PR(C5H8O6PR)n)

## Substrate-product pairs
- ATP / ADP (RC00002)
- L-Glutamate / L-Glutamine (RC00010)
- Glutaminyl-tRNA / L-Glutamyl-tRNA(Gln) (RC00010)

## Pathways
- Aminoacyl-tRNA biosynthesis (map00970)
- Metabolic pathways (map01100)

## Enzymes
- glutaminyl-tRNA synthase (glutamine-hydrolysing) (EC 6.3.5.7)

## Orthologs
- aspartyl-tRNA(Asn)/glutamyl-tRNA(Gln) amidotransferase subunit A (gatA, QRSL1, K02433): human QRSL1; budding yeast HER2; Arabidopsis AT3G25660
- aspartyl-tRNA(Asn)/glutamyl-tRNA(Gln) amidotransferase subunit B (gatB, PET112, K02434): human GATB; budding yeast PET112; Arabidopsis GATB
- aspartyl-tRNA(Asn)/glutamyl-tRNA(Gln) amidotransferase subunit C (gatC, GATC, K02435): human GATC; Arabidopsis AT4G32915
- glutamyl-tRNA(Gln) amidotransferase subunit E (gatE, K03330)
- glutamyl-tRNA(Gln) amidotransferase subunit F (GTF1, K03865): budding yeast GTF1
- glutamyl-tRNA(Gln) amidotransferase subunit D (gatD, K09482)

## Cross-references
- RHEA: 17524
